Automatic matches of the figure's words to Homo sapiens gene names (unchecked): TLR4, NLRP3, MT-CO2, CD86, ARG1

Caption: This figure reveals important factors in anti-inflammatory signaling pathway of Rut in the CNS microenvironment. Rut regulates the expression of pro-inflammatory factors such as IL-1β, COX2, iNOS and TNF-α by acting on signaling pathways such as TLR4/NF-κB and NLRP3 inflammasome. Rut can also promote the clearance of A β peptide, maintain the stability of β-catenin, and protect the tight junctions between cells from damage. In microglia, Rut may alleviate inflammatory response and promote tissue repair by regulating its polarization state (M1 to M2 transition)
Paper: Molecular mechanisms of neuroprotective effect of rutin. Zhang Chunmei, et al. Front Pharmacol. 2025;16(NA). PMC12170582, F3
Pathway figure: This figure reveals important factors in anti-inflammatory signaling pathway of Rut in the CNS microenvironment
